MAP4K1
Organism: Homo sapiens
Modification: phosphorylation
Protein name: Mitogen-activated protein kinase kinase kinase kinase 1

Substrates and sites (the sources may list a subunit or partner of the modifying enzyme):
1. CARD11: Ser556 [PhosphoSite, REACH, SIGNOR; PMID 33603723, 19706536]; Ser558 [PhosphoSite, SIGNOR; PMID 19706536]; Ser559 [SIGNOR; PMID 19706536]
2. LCP2: Ser376 [KEA, PhosphoSite, RLIMS-P, SIGNOR, Sparser, phosphoELM; PMID 17353368, 21949020, 22105350, 28107427, 33732413]
3. MAP3K11: Ser281 [HPRD, KEA, PhosphoSite, RLIMS-P, SIGNOR, dbPTM, phosphoELM; PMID 11053428]
4. MAP4K1: Thr165 [PhosphoSite, RLIMS-P, SIGNOR, phosphoELM; PMID 15743830]; Ser376 [HPRD, KEA, PhosphoSite, phosphoELM; PMID 17192257]; Ser377 [HPRD, KEA, PhosphoSite; PMID 17192257]; Tyr381 [HPRD, KEA, PhosphoSite, phosphoELM; PMID 17192257]; Ser407 [HPRD, KEA, PhosphoSite, phosphoELM; PMID 17192257]; Ser421 [HPRD, KEA, PhosphoSite, phosphoELM; PMID 17192257]; Ser586 [HPRD, KEA, PhosphoSite, phosphoELM; PMID 17192257]
5. PSMD2: Ser361 [PhosphoSite, SIGNOR; PMID 31843888]